Cadmium Chloride
Salmo salar, Comparative Toxicogenomics Database, MeSH D019256

Cadmium Chloride results in increased expression of mRNA:
- ABCB4, HAVCR2 (PMID 35429611)

Cadmium Chloride results in decreased expression of mRNA:
- ESR1 (PMID 35429611)

Effects on cell and tissue processes:
- Cadmium Chloride results in increased positive regulation of reactive oxygen species biosynthetic process, in Hepatocytes (PMID 35429611)
